EC 3.5.3.18: dimethylargininase (BRENDA) (part 2 of 3)
Reaction: Nomega,Nomega'-dimethyl-L-arginine + H2O = Dimethylamine + L-citrulline

Braun, O.; Knipp, M.; Chesnov, S.; Vasak, M. Specific reactions of S-nitrosothiols with cysteine hydrolases: A comparative study between dimethylargininase-1 and CTP synthetase (2007), Protein Sci., 16, 1522-1534.
Organisms: Bos taurus
Protein: DDAH1 (P56965)
Metals and ions: Zn2+ (Zn2+ binding to DDAH-1 protects the enzyme from S-nitrosylation by free nitric oxide)
Inhibitors (-): 5 mM of L-cysteine, L-homocysteine, glutathione, dithiothreitol, or Tris(2-carboxyethyl)phosphine-HCl for 30 min at 37°C cannot restore inhibited activity, suggesting that the covalent product N-thiosulfoximide will remain stable under the reducing conditions present in the cytosol; S-nitroso-L-cysteine (9-15% inhibition of the zinc-free enzyme at 0.5 mM, S-nitrosylation of the active site Cys273 in DDAH-1); S-nitroso-L-homocysteine (96% inhibition of the zinc-free enzyme at 0.5 mM, leads to the unique formation of an N-thiosulfoximide)
Ki: 0.69 mM for S-nitroso-L-homocysteine (in the presence of 5 mM EDTA, at pH 7.3 and 37°C)
IC50: 0.075 mM for S-nitroso-L-homocysteine (in 50 mM HEPES/NaOH (pH 7.3), 150 mM KCl, and 5 mM EDTA for 30 min at 37°C)
Source tissue: brain; kidney
Molecular weight: 31200 Da (electrospray ionization mass spectrometry)
Names used: DDAH-1; Nomega,Nomega-dimethyl-L-arginine dimethylaminohydrolase-1

Sasaki, A.; Doi, S.; Mizutani, S.; Azuma, H. Roles of accumulated endogenous nitric oxide synthase inhibitors, enhanced arginase activity, and attenuated nitric oxide synthase activity in endothelial cells for pulmonary hypertension in rats (2007), Am. J. Physiol. Lung Cell Mol. Physiol., 292, L1480-L1487.
Organisms: Rattus norvegicus
Substrates and products: NG,NG-dimethyl-L-arginine + H2O -> dimethylamine + L-citrulline
Inhibitors (-): monocrotaline (DDAH activity and DDAH1, but not DDAH2, protein expression are significantly reduced after 60mg/kg monocrotaline treatment)
Source tissue: pulmonary artery endothelial cell
Molecular weight: 34000 Da (DDAH1, SDS-PAGE)
Names used: DDAH1; DDAH2; dimethylarginine dimethylaminohydrolase

Forbes, S.P.; Druhan, L.J.; Guzman, J.E.; Parinandi, N.; Zhang, L.; Green-Church, K.B.; Cardounel, A.J. Mechanism of 4-HNE mediated inhibition of hDDAH-1: implications in no regulation (2008), Biochemistry, 47, 1819-1826.
Organisms: Homo sapiens
Substrates and products: incapable of hydrolyzing peptide incorporated methylarginines; NG,NG-dimethyl-L-arginine + H2O -> dimethylamine + L-citrulline; NG-methyl arginine + H2O -> L-citrulline + methylamine
Metals and ions: Zn2+ (Zn2+-containing enzyme)
Inhibitors (-): 4-hydroxy-nonenal (dose-dependently inhibits DDAH activity with 15% inhibition at 0.01 mM and complete inhibition at 0.5 mM); H2O2 (43% inhibition at 1 mM); exposure to pathophysiological levels of reactive oxygen has little to no effect on the activity of the enzyme; OH radical (47% inhibition at 1 mM); peroxynitrite (inhibition of 15% after exposure to peroxynitrite at concentrations ranging from 0.01-0.1 mM, 25% inhibition at 1 mM)
IC50: 0.05 mM for 4-hydroxy-nonenal (at 37°C)
KM: 0.536 mM for NG-methyl-L-arginine (at 37°C); 0.687 mM for NG,NG-dimethyl-L-arginine (at 37°C)
Molecular weight: 37000 Da (DDAH-1, SDS-PAGE)
pH optimum: 8.5
pH range: 5.5-9.5
Cloning: expressed in Escherichia coli BL21star cells
Purification: HisTrap column chromatography and HiTrap Q Sepharose column chromatography
Names used: DDAH-1; dimethylarginine dimethylamino-hydrolase

Wang, J.; Sim, A.S.; Wang, X.L.; Wilcken, D.E. L-arginine regulates asymmetric dimethylarginine metabolism by inhibiting dimethylarginine dimethylaminohydrolase activity in hepatic (HepG2) cells (2006), Cell. Mol. Life Sci., 63, 2838-2846.
Organisms: Homo sapiens
Substrates and products: NG,NG-dimethyl-L-arginine + H2O -> dimethylamine + L-citrulline
Inhibitors (-): D-arginine (0.1 mM D-arginine reduces DDAH activity to 24.7%); L-arginine (0.1 mM L-arginine competitively inhibits DDAH enzyme activity to 5.6%)
Source tissue: Hep-G2 cell
Names used: DDAH; dimethylarginine dimethylaminohydrolase

Wang, D.; Gill, P.S.; Chabrashvili, T.; Onozato, M.L.; Raggio, J.; Mendonca, M.; Dennehy, K.; Li, M.; Modlinger, P.; Leiper, J.; Vallance, P.; Adler, O.; Leone, A.; Tojo, A.; Welch, W.J.; Wilcox, C.S. Isoform-specific regulation by N(G),N(G)-dimethylarginine dimethylaminohydrolase of rat serum asymmetric dimethylarginine and vascular endothelium-derived relaxing factor/NO (2007), Circ. Res., 101, 627-635.
Organisms: Rattus norvegicus
Protein: Ddah2 (Q6MG60)
Substrates and products: NG,NG-dimethyl-L-arginine + H2O -> dimethylamine + L-citrulline
Source tissue: blood vessel (DDAH-2 is strongly expressed in blood vessels); liver (expression of mRNA for DDAH-1 is 7fold higher in the liver compared to DDAH-2); renal cortex (expression of mRNA for DDAH-1 is 2fold higher in the renal cortex compared to DDAH-2)
Names used: DDAH-2 (isozyme); dimethylarginine dimethylaminohydrolase

Siroen, M.P.; Teerlink, T.; Bolte, A.C.; van Elburg, R.M.; Richir, M.C.; Nijveldt, R.J.; van der Hoven, B.; van Leeuwen, P.A. No compensatory upregulation of placental dimethylarginine dimethylaminohydrolase activity in preeclampsia (2006), Gynecol. Obstet. Invest., 62, 7-13.
Organisms: Homo sapiens
Substrates and products: NG,NG-dimethyl-L-arginine + H2O -> dimethylamine + L-citrulline
Source tissue: placenta
Application: medicine (placental dysfunction of dimethylarginine dimethylaminohydrolase has been suggested as one of the initiating events in the development of preeclampsia)
Names used: DDAH; dimethylarginine dimethylaminohydrolase

Hong, L.; Fast, W. Inhibition of human dimethylarginine dimethylaminohydrolase-1 by S-nitroso-L-homocysteine and hydrogen peroxide. Analysis, quantification, and implications for hyperhomocysteinemia (2007), J. Biol. Chem., 282, 34684-34692.
Organisms: Homo sapiens
Substrates and products: L-arginine is no substrate; NG,NG-dimethyl-L-arginine + H2O -> dimethylamine + L-citrulline; NG-monomethyl-L-arginine + H2O -> citrulline + methylamine; S-methyl-L-thiocitrulline + H2O -> methanethiol + L-citrulline
Inhibitors (-): insensitive to hydrogen peroxide; S-nitroso-L-homocysteine; Zn2+
Variants: C274A (no detectable activity); C275A (retains a kcat value about half of wild type protein); H173A (no detectable activity)
Molecular weight: 33440 Da (electrospray ionization mass spectrometry)
pH stability: 10 (activity decreases at pH values above 10)
Cloning: expressed in Escherichia coli BL21 (DE3) cells
Purification: Ni-NTA affinity resin chromatography and phenyl-Sepharose column chromatography
Names used: DDAH-1 (isozyme); dimethylarginine dimethylaminohydrolase

Slaghekke, F.; Dekker, G.; Jeffries, B. Endogenous inhibitors of nitric oxide and preeclampsia: a review (2006), J. Matern. Fetal. Neonatal. Med., 19, 447-452.
Organisms: Homo sapiens
Protein: DDAH2 (O95865)
Substrates and products: NG,NG-dimethyl-L-arginine + H2O -> dimethylamine + L-citrulline
Inhibitors (-): nitric oxide
Source tissue: kidney
Names used: DDAH-2 (isozyme, mainly present in vascular tissues that co-express endothelial nitric oxide synthases); dimethylarginine dimethylaminohydrolase

Tain, Y.L.; Baylis, C. Determination of dimethylarginine dimethylaminohydrolase activity in the kidney (2007), Kidney Int., 72, 886-889.
Organisms: Rattus norvegicus
Substrates and products: NG,NG-dimethyl-L-arginine + H2O -> dimethylamine + L-citrulline
Inhibitors (-): 2,3-dimethoxy-1,4-naphthoquinone (1 mM); 2-(N,N-diethylamino)-diazenolate-2-oxide (1 mM); nitrite (1 mM)
Source tissue: kidney; renal cortex; renal medulla
Names used: DDAH; dimethylarginine dimethylaminohydrolase

Mizuno, Y.; Isotani, E.; Ohno, K.; Nagai, A.; Imamura, M.; Azuma, H. Involvement of accumulated NOS inhibitors and endothelin-1, enhanced arginase, and impaired DDAH activities in pulmonary dysfunction following subarachnoid hemorrhage in the rabbit (2008), Vascul. Pharmacol., 48, 21-31.
Organisms: Oryctolagus cuniculus
Inhibitors (-): L-homocysteine
Source tissue: endothelial cell; pulmonary artery
Names used: DDAH; dimethylarginine dimethylaminohydrolase

Dayal, S.; Rodionov, R.N.; Arning, E.; Bottiglieri, T.; Kimoto, M.; Murry, D.J.; Cooke, J.P.; Faraci, F.M.; Lentz, S.R. Tissue-specific downregulation of dimethylarginine dimethylaminohydrolase in hyperhomocysteinemia (2008), Am. J. Physiol. Heart Circ. Physiol., 295, H816-H825.
Organisms: Mus musculus
Protein: heterozygous for cystathionine beta-synthase and wild-type
Substrates and products: N,N-dimethyl-L-arginine + H2O -> dimethylamine + L-citrulline (37°C, 2 h, pH 6.0)
Inhibitors (-): tissue-specific decrease of levels of Ddah1 and Ddah2 RNA after feeding a high-methionine/low-folate diet for 5 to 11 month
Specific activity: 0.9 µmol/min/mg (mice fed the high-methionine/low folate diet, heterozygous cystathionine beta-synthase); 1.1 µmol/min/mg (mice fed the high-methionine/low folate diet, homozygous cystathionine beta-synthase); 1.6 µmol/min/mg (mice fed the control diet)
Source tissue: aorta; brain; carotid artery; endothelial cell line (MS-1); kidney; liver; lung; pancreatic islet
pH optimum: 6.9 (assay at)
Temperature optimum: 37 °C (assay at)
Names used: DDAH (two seperate DDAH-proteins: Ddah1 and Ddah2); dimethylarginine dimethylaminohydrolase

Sydow, K.; Mondon, C.E.; Schrader, J.; Konishi, H.; Cooke, J.P. Dimethylarginine dimethylaminohydrolase overexpression enhances insulin sensitivity (2008), Arterioscler. Thromb. Vasc. Biol., 28, 692-697.
Organisms: Homo sapiens
Protein: transgenic mouse model with oxerexpressed human dimethylarginine dimethylaminohydrolase
Application: medicine (DDAH influences insulin sensitivity by regulating the endogenous nitric oxide synthase inhibitor asymmetrical dimethylarginine)
Names used: DDAH; DDAH-1; dimethlarginine dimethylaminohydrolase

Kotthaus, J.; Schade, D.; Muschick, N.; Beitz, E.; Clement, B. Structure-activity relationship of novel and known inhibitors of human dimethylarginine dimethylaminohydrolase-1: alkenyl-amidines as new leads (2008), Bioorg. Med. Chem., 16, 10205-10209.
Organisms: Homo sapiens
Substrates and products: N5-(methoxycarbamimidoyl)-L-ornithine + H2O -> L-citrulline + ? (assay at 37°C, 30 min, pH 7.4); N5-(methylcarbamimidoyl)-L-ornithine + H2O -> L-citrulline + ? (assay at 37°C, 30 min, pH 7.4); N5-[2,5-dihydro-1H-pyrrol-1-yl(imino)methyl]-L-ornithine + H2O -> L-citrulline + ? (assay at 37°C, 30 min, pH 7.4)
Inhibitors (-): N5-(but-3-en-1-ylcarbamimidoyl)-L-ornithine (1 mM, 71% inhibition); N5-(nitrocarbamimidoyl)-L-ornithine (1 mM, 6% inhibition); N5-(prop-2-en-1-ylcarbamimidoyl)-L-ornithine (1 mM, 70% inhibition); N5-(prop-2-yn-1-ylcarbamimidoyl)-L-ornithine (1 mM, 83% inhibition); N5-(propylcarbamimidoyl)-L-ornithine (1 mM, 60% inhibition); N5-but-3-enimidoyl-L-ornithine (1 mM, 97% inhibition); N5-butanimidoyl-L-ornithine (1 mM, 78% inhibition); N5-ethanimidoyl-L-ornithine (1 mM, 24% inhibition); N5-propanimidoyl-L-ornithine (1 mM, 65% inhibition); N5-[(2,2,2-trifluoroethyl)carbamimidoyl]-L-ornithine (1 mM, 41% inhibition); N5-[(2-methoxyethyl)carbamimidoyl]-L-ornithine (1 mM, 89% inhibition); N5-[(3-amino-3-oxopropyl)carbamimidoyl]-L-ornithine (1 mM, 43% inhibition); N5-[(3E)-pent-3-enimidoyl]-L-ornithine (1 mM, 73% inhibition); N5-[imino(morpholin-4-yl)methyl]-L-ornithine (1 mM, 23% inhibition)
Ki: 0.002 mM for N5-but-3-enimidoyl-L-ornithine; 0.013 mM for N5-[(2-methoxyethyl)carbamimidoyl]-L-ornithine; 0.017 mM for N5-(prop-2-yn-1-ylcarbamimidoyl)-L-ornithine; 0.032 mM for N5-butanimidoyl-L-ornithine; 0.036 mM for N5-[(3E)-pent-3-enimidoyl]-L-ornithine; 0.057 mM for N5-(but-3-en-1-ylcarbamimidoyl)-L-ornithine; 0.058 mM for N5-(prop-2-en-1-ylcarbamimidoyl)-L-ornithine; 0.09 mM for N5-(propylcarbamimidoyl)-L-ornithine; 0.145 mM for N5-propanimidoyl-L-ornithine
IC50: 0.013 mM for N5-but-3-enimidoyl-L-ornithine; 0.029 mM for N5-[(2-methoxyethyl)carbamimidoyl]-L-ornithine; 0.055 mM for N5-(prop-2-yn-1-ylcarbamimidoyl)-L-ornithine; 0.07 mM for N5-butanimidoyl-L-ornithine; 0.079 mM for N5-[(3E)-pent-3-enimidoyl]-L-ornithine; 0.189 mM for N5-(but-3-en-1-ylcarbamimidoyl)-L-ornithine; 0.207 mM for N5-(prop-2-en-1-ylcarbamimidoyl)-L-ornithine; 0.283 mM for N5-(propylcarbamimidoyl)-L-ornithine; 0.3 mM for N5-propanimidoyl-L-ornithine
KM: 0.106 mM for N5-(methylcarbamimidoyl)-L-ornithine (37°C, 30 min, pH 7.4); 0.13 mM for N5-(methoxycarbamimidoyl)-L-ornithine (37°C, 30 min, pH 7.4); 0.161 mM for N5-[2,5-dihydro-1H-pyrrol-1-yl(imino)methyl]-L-ornithine (37°C, 30 min, pH 7.4)
pH optimum: 7.4 (assay at)
Temperature optimum: 37 °C (assay at)
Cloning: expression in Escherichia coli BL21
Names used: human DDAH-1; human dimethylarginine dimethylaminohydrolase-1

Xiao, J.; Xiao, Z.J.; Liu, Z.G.; Gong, H.Y.; Yuan, Q.; Wang, S.; Li, Y.J.; Jiang, D.J. Involvement of dimethylarginine dimethylaminohydrolase-2 in visfatin-enhanced angiogenic function of endothelial cells (2009), Diabetes Metab. Res. Rev., 25, 242-249.
Organisms: Homo sapiens
Activators (+): visfatin (mRNA and protein expression of DDAH2 upregulated after 24 h stimulation of visfatin)
Source tissue: HUVEC cell
Names used: DDAH; DDAH2; dimethylarginine dimethylaminohydrolase; dimethylarginine dimethylaminohydrolase-2

Ellger, B.; Richir, M.C.; van Leeuwen, P.A.; Debaveye, Y.; Langouche, L.; Vanhorebeek, I.; Teerlink, T.; Van den Berghe, G. Glycemic control modulates arginine and asymmetrical-dimethylarginine levels during critical illness by preserving dimethylarginine-dimethylaminohydrolase activity (2008), Endocrinology, 149, 3148-3157.
Organisms: Oryctolagus cuniculus
Protein: New Zealand white rabbits
Substrates and products: dimethyl-L-arginine + H2O -> L-citrulline + dimethylamine (4 mM, pH 6.5, 37°C, 2 h incubation time)
Inhibitors (-): hyperglycemia
Specific activity: different values in different tissues: value between 10 and 12 micromol/min/mg in myocardium, value between 1.9 and 2.3 micromol/min/mg in skeletal muscle, value between 25 and 40 micromol/min/mg in kidney, value between 4.5 and 9.5 in liver
Source tissue: kidney; liver; myocardium; skeletal muscle (quadriceps femoris)
pH optimum: 6.5 (assay at)
Temperature optimum: 37 °C (assay at)
Names used: DDAH; dimethylarginine-dimethylaminohydrolase

Wadham, C.; Mangoni, A.A. Dimethylarginine dimethylaminohydrolase regulation: a novel therapeutic target in cardiovascular disease (2009), Expert. Opin. Drug Metab. Toxicol., 5, 303-319.
Organisms: Bos taurus, Homo sapiens, Mus musculus, Oryctolagus cuniculus, Rattus norvegicus
Protein: DDAH2 (Q3SX44) [Bos taurus]; DDAH1 (O94760), DDAH2 (O95865) [Homo sapiens]; Ddah2 (Q99LD8), Ddah1 (Q9CWS0) [Mus musculus]; Ddah1 (O08557), Ddah2 (Q6MG60) [Rattus norvegicus]
Substrates and products: dimethyl-L-arginine + H2O -> L-citrulline + dimethylamine [Bos taurus, Oryctolagus cuniculus, Rattus norvegicus, Mus musculus, Homo sapiens]; Ngamma-monomethyl-L-arginine + H2O -> L-citrulline + methylamine [Bos taurus, Oryctolagus cuniculus, Rattus norvegicus, Mus musculus, Homo sapiens]; S-methyl-L-thiocitrulline + H2O -> L-citrulline + methanethiol [Bos taurus, Oryctolagus cuniculus, Rattus norvegicus, Mus musculus, Homo sapiens]
Activators (+): adiponectin [Homo sapiens]; all-trans-retinoic acid (1.9fold increase in DDAH-2 mRNA and protein expression) [Mus musculus]; aminoguanidine [Rattus norvegicus]; aspirin [Rattus norvegicus]; EDTA [Rattus norvegicus]; epigallocatechin gallate [Homo sapiens]; fenofibrate [Homo sapiens]; Insulin [Homo sapiens]; interleukin-1beta [Rattus norvegicus]; interleukin-1beta (2fold increase in DDAH-1 protein expression) [Rattus norvegicus]; losartan [Homo sapiens]; nebivolol (2fold increase in DDAH-2 mRNA and protein expression) [Homo sapiens]; oestradiol (60-70% increase in DDAH-2 mRNA and protein expression) [Homo sapiens]; pioglitazone (2-3fold increase of DDAH-2 mRNA and protein levels) [Rattus norvegicus]; pravastatin [Rattus norvegicus]; probucol [Homo sapiens]; taurin [Bos taurus, Rattus norvegicus, Homo sapiens]; taurine [Oryctolagus cuniculus, Mus musculus]; telmisartan [Bos taurus, Oryctolagus cuniculus, Rattus norvegicus, Mus musculus, Homo sapiens]; vitamin E [Bos taurus, Oryctolagus cuniculus, Rattus norvegicus, Mus musculus, Homo sapiens]; xanthone [Bos taurus, Oryctolagus cuniculus, Rattus norvegicus, Mus musculus, Homo sapiens]
Inhibitors (-): 2-(N,N-dimethylamino)diazenolate-2-oxide (1 mM, 50% inhibition of DDAH-1) [Homo sapiens, Rattus norvegicus]; 2-(N,N-dimethylamino)diazenolate-2-oxide (1 mM, 50% inhibition of DDAH-1; 1 mM, 50% inhibition of DDAH-1) [Mus musculus]; 4-hydroxy-2-nonenal (50 microM, 50% relative activity) [Homo sapiens]; angiotensin II (1 microM, about 55% relative activity; 1 microM, about 55% relative activity) [Homo sapiens]; cytokine induced nitric-oxide synthesis [Homo sapiens]; erythropoetin (200 units/ml, about 75% relative activity; 200 units/ml, about 75% relative activity) [Homo sapiens]; glucose [Homo sapiens]; glucose (25.5 mmol/l; 25.5 mmol/l) [Mus musculus, Rattus norvegicus]; glycosylated bovine serum albumin [Rattus norvegicus]; homocysteine [Homo sapiens]; hydrogen peroxide (100 microM, 50% relative activity) [Homo sapiens]; lipopolysaccharide (1 microg/ml, 24 h, about 55% relative activity; 1 microg/ml, about 55% relative activity) [Homo sapiens]; low-density-lipoprotein (100 microg/ml) [Homo sapiens]; lysophosphatidylcholine (10 microg/ml, about 35% relative activity) [Homo sapiens]; Mercuric chloride [Rattus norvegicus]; N-(2-methoxyethyl)-L-arginine (complete inhibition at 100 microM; complete inhibition at 100 microM) [Rattus norvegicus]; N-(2-methoxyethyl)arginine [Mus musculus]; N-(2-methoxyethyl)arginine methyl esther [Mus musculus]; N-nitro-L-arginine methylester (1 mM, 1 h, 47.1% relative activity; 1mM, 1 h, 47.1% relative activity) [Bos taurus]; N-nitro-L-arginine methylester (1mM, 1 h, 47.1% relative activity) [Homo sapiens]; N-nitro-L-arginine methylester [Mus musculus, Rattus norvegicus]; N-nitro-L-arginine methylester (1 mM, 1 h, 47.1% relative activity) [Oryctolagus cuniculus]; Nicotine (50% decrease in DDAH-2 mRNA) [Homo sapiens]; nitric oxide (increased NO production nitrosates DDAH) [Homo sapiens]; nitroglycerine (10 microM, 16 h, about 55% relative activity; 10 microM, about 55% relative activity) [Homo sapiens]; peroxynitrite [Homo sapiens]; S-2-amino-4-[N-(2-methoxyethyl)guanidino]butanoic acid benzyl ester [Rattus norvegicus]; TNF-alpha (250 U/ml, 63% relative activity) [Homo sapiens]; Zn2+ (20 microM, 40% relative activity; 20 microM, 40% relative activity) [Bos taurus]
KM: 0.18 mM for dimethyl-L-arginine [Bos taurus, Oryctolagus cuniculus, Rattus norvegicus, Mus musculus, Homo sapiens]
Source tissue: aortic endothelial cell [Rattus norvegicus]; brain [Bos taurus]; ECV304 cell [Homo sapiens]; endothelial cell (sEnd-1 cells) [Mus musculus]; heart [Oryctolagus cuniculus, Rattus norvegicus, Mus musculus, Homo sapiens, Bos taurus]; HUVEC cell [Homo sapiens]; kidney [Bos taurus, Oryctolagus cuniculus, Rattus norvegicus, Mus musculus, Homo sapiens]; liver [Bos taurus, Oryctolagus cuniculus, Mus musculus, Rattus norvegicus, Homo sapiens]; placenta [Oryctolagus cuniculus, Rattus norvegicus, Mus musculus, Homo sapiens, Bos taurus]; pulmonary artery endothelial cell [Mus musculus]; smooth muscle [Rattus norvegicus]; umbilical vein endothelial cell [Homo sapiens]; vascular endothelium [Oryctolagus cuniculus, Rattus norvegicus, Mus musculus, Homo sapiens, Bos taurus]
Application: medicine (influence on atherosclerosis in experimental models by increased ADMA concentrations and reduced NO synthesis) [Bos taurus, Oryctolagus cuniculus, Rattus norvegicus, Mus musculus, Homo sapiens]
Names used: DDAH-1 [Bos taurus, Oryctolagus cuniculus, Mus musculus, Rattus norvegicus, Homo sapiens]; DDAH-2 [Oryctolagus cuniculus, Rattus norvegicus, Mus musculus, Homo sapiens, Bos taurus]; dimethylarginine dimethylaminohydrolase [Bos taurus, Oryctolagus cuniculus, Rattus norvegicus, Mus musculus, Homo sapiens]

Sakurada, M.; Shichiri, M.; Imamura, M.; Azuma, H.; Hirata, Y. Nitric oxide upregulates dimethylarginine dimethylaminohydrolase-2 via cyclic GMP induction in endothelial cells (2008), Hypertension, 52, 903-909.
Organisms: Homo sapiens, Rattus norvegicus, Mus musculus
Protein: C57BL/6J, after tretmend with an NOS inhibitor used as a model of chronic nitric oxide expression [Mus musculus]
Substrates and products: N-monomethyl-L-arginine + H2O -> L-citrulline + methylamine [Mus musculus, Homo sapiens, Rattus norvegicus]
Activators (+): increase of DDAH-2 mRNA and protein level induced by SNAP, NOR, 8-bromo-cGMP or CNP [Rattus norvegicus]; SNAP (increase of DDAH-2 mRNA and protein level, time and concentration dependent) [Homo sapiens]
Inhibitors (-): decrease of DDAH-2 mRNA level induced by 10% serum, ionomycin or endothelial growth factors [Rattus norvegicus]; N(G)-nitro-L-arginine methyl ester (reduced DDAH-2 mRNA level) [Mus musculus]
Source tissue: aorta [Mus musculus]; aortic endothelial cell [Rattus norvegicus]; heart [Mus musculus]; retinal cell line (endothelial cells) [Homo sapiens]; umbilical vein endothelial cell [Homo sapiens]
Names used: DDAH [Mus musculus, Homo sapiens, Rattus norvegicus]; DDAH-2 [Mus musculus, Homo sapiens, Rattus norvegicus]; dimethylarginine dimethylaminohydrolase [Mus musculus, Homo sapiens, Rattus norvegicus]; dimethylarginine dimethylaminohydrolase-2 [Mus musculus, Homo sapiens, Rattus norvegicus]

Wang, S.; Hu, C.P.; Jiang, D.J.; Peng, J.; Zhou, Z.; Yuan, Q.; Nie, S.D.; Jiang, J.L.; Li, Y.J.; Huang, K.L. All-trans retinoic acid inhibits cobalt chloride-induced apoptosis in PC12 cells: role of the dimethylarginine dimethylaminohydrolase/asymmetric dimethylarginine pathway (2009), J. Neurosci. Res., 87, 1938-1946.
Organisms: Homo sapiens
Activators (+): all-trans retinoic acid (inhibits cobalt chloride induced inhibition of DDAH)
Inhibitors (-): CoCl2
Source tissue: pheochromocytoma cell (undifferentiated pheochromocytoma)
Names used: DDAH; dimethylarginine dimethylaminohydrolase

Ueda, S.; Yamagishi, S.I.; Matsumoto, Y.; Kaida, Y.; Fujimi-Hayashida, A.; Koike, K.; Tanaka, H.; Fukami, K.; Okuda, S. Involvement of asymmetric dimethylarginine (ADMA) in glomerular capillary loss and sclerosis in a rat model of chronic kidney disease (CKD) (2009), Life Sci., 84, 853-860.
Organisms: Homo sapiens
Protein: transfected to rats with recombinant adenoviruses
Application: medicine (novel therapeutic strategy for the treatment of chronic kidney disease)
Names used: Adv-DDAH; DDAH; dimethylarginine dimethylaminohydrolase

Gray, G.A.; Patrizio, M.; Sherry, L.; Miller, A.A.; Malaki, M.; Wallace, A.F.; Leiper, J.M.; Vallance, P. Immunolocalisation and activity of DDAH I and II in the heart and modification post-myocardial infarction (2010), Acta Histochem., 112, 413-423.
Organisms: Rattus norvegicus
Expression: up-regulated (following myocardial infarction, left ventricular DDAH activity is increased to 210% of control)
Source tissue: blood vessel (DDAHII immunoreactivity is localized to infiltrating inflammatory cells and blood vessels in the healing infarct); cardiomyocyte (both DDAHI and DDAHII proteins are detected in peri-infarct cardiomyocytes, while DDAHII immunoreactivity is additionally localized to infiltrating inflammatory cells and blood vessels in the healing infarct. Both plasma and left ventricular concentrations of the DDAH substrate, ADMA, are increased post-myocardial infarction); endocardium (in healthy hearts, DDAHI is absent, and DDAHII is localized to endothelium and endocardium with a similar distribution to that of eNOS); endothelium (in healthy hearts, DDAHI is absent, and DDAHII is localized to endothelium and endocardium with a similar distribution to that of eNOS); heart (in healthy hearts, DDAHI is absent, and DDAHII is localized to endothelium and endocardium with a similar distribution to that of eNOS); inflammatory cell (DDAHII immunoreactivity is localized to infiltrating inflammatory cells and blood vessels in the healing infarct)
Application: medicine (seven days after coronary artery ligation, L-Arg and methylated arginine content, as well as DDAH activity are determined in homogenates of left ventricular infarct and border. In healthy hearts, DDAHI is absent, and DDAHII is localized to endothelium and endocardium with a similar distribution to that of eNOS. Following myocardial infarction, left ventricular DDAH activity is increased to 210% of control. Both DDAHI and DDAHII proteins are detected in peri-infarct cardiomyocytes, while DDAHII immunoreactivity is additionally localized to infiltrating inflammatory cells and blood vessels in the healing infarct. Both plasma and left ventricular concentrations of the DDAH substrate, ADMA, are increased post-myocardial infarction, although the ratio of Arg:ADMA is retained in the left ventricular post-myocardial infarction relative to sham operated controls)

Lee, W.J.; Kim, S.H.; Kim, G.H.; Han, S.M.; Won, J.C.; Jung, C.H.; Park, H.S.; Choi, d.o..S.; Lee, K.U.; Park, J.Y. Alpha-lipoic acid activates dimethylarginine dimethylaminohydrolase in cultured endothelial cells (2010), Biochem. Biophys. Res. Commun., 398, 653-658.
Organisms: Mus musculus
Expression: up-regulated (alpha-lipoic acid increases the gene expression and activity of DDAH, and signal transducer and activator of transcription STAT3 phosphorylation. Transfection of STAT3 increases DDAH II promoter activity, and alpha-lipoic acid amplifies it. alpha-Lipoic acid-induced increase in DDAH II promoter activity is attenuated in the promoter that has a mutation in the putative STAT3-binding site)
Source tissue: bEnd3 cell

Wang, Y.; Monzingo, A.F.; Hu, S.; Schaller, T.H.; Robertus, J.D.; Fast, W. Developing dual and specific inhibitors of dimethylarginine dimethylaminohydrolase-1 and nitric oxide synthase: toward a targeted polypharmacology to control nitric oxide (2009), Biochemistry, 48, 8624-8635.
Organisms: Homo sapiens
Protein: DDAH1 (O94760) (isoform DDAH-1)
Substrates and products: no substrate: S-ethyl-2-thiopseudourea, S-ethyl-N-phenylisothiourea and phenylene-1,3-bis(ethane-2-isothiourea); Nomega,Nomega-dimethyl-L-arginine + H2O -> dimethylamine + L-citrulline; S-methyl-L-thiocitrulline + H2O -> L-citrulline + methanethiol
Inhibitors (-): L-arginine; L-citrulline; S-ethyl-2-thiopseudourea, S-ethyl-N-phenylisothiourea and phenylene-1,3-bis(ethane-2-isothiourea) do not inhibit DDAH-1 at concentrations below 1 mM; N5-(1-iminoethyl)-L-ornithine; N5-(1-iminohexyl)-L-ornithine; N5-(1-iminopentyl)-L-ornithine; N5-(1-iminopropyl)-L-ornithine (crystallization data. Reversible competitive inhibition, consistent with a reversible covalent mode of DDAH inhibition by alkylamidine inhibitors)
IC50: 0.0075 mM for N5-(1-iminopentyl)-L-ornithine (pH 7.3, temperature not specified in the publication); 0.052 mM for N5-(1-iminopropyl)-L-ornithine (pH 7.3, temperature not specified in the publication); 0.11 mM for N5-(1-iminohexyl)-L-ornithine (pH 7.3, temperature not specified in the publication); 0.131 mM for L-arginine (pH 7.3, temperature not specified in the publication); 0.99 mM for N5-(1-iminoethyl)-L-ornithine (pH 7.3, temperature not specified in the publication); 3.7 mM for L-citrulline (pH 7.3, temperature not specified in the publication)
KM: 0.0014 mM for S-methyl-L-thiocitrulline (mutant L271G, pH 7.3, temperature not specified in the publication); 0.0031 mM for S-methyl-L-thiocitrulline (wild-type, pH 7.3, temperature not specified in the publication); 0.0036 mM for S-methyl-L-thiocitrulline (mutant L30A, pH 7.3, temperature not specified in the publication); 0.019 mM for S-methyl-L-thiocitrulline (mutant E78AA, pH 7.3, temperature not specified in the publication); 0.11 mM for Nomega,Nomega-dimethyl-L-arginine (wild-type, pH 7.3, temperature not specified in the publication); 0.75 mM for Nomega,Nomega-dimethyl-L-arginine (mutant L271G, pH 7.3, temperature not specified in the publication); 1.4 mM for Nomega,Nomega-dimethyl-L-arginine (mutant L30A, pH 7.3, temperature not specified in the publication); 13.7 mM for Nomega,Nomega-dimethyl-L-arginine (mutant E78A, pH 7.3, temperature not specified in the publication)
kcat: 0.0015 s-1 for Nomega,Nomega-dimethyl-L-arginine (mutant E78A, pH 7.3, temperature not specified in the publication); 0.0087 s-1 for Nomega,Nomega-dimethyl-L-arginine (mutant L271G, pH 7.3, temperature not specified in the publication); 0.0097 s-1 for S-methyl-L-thiocitrulline (mutant L271G, pH 7.3, temperature not specified in the publication); 0.014 s-1 for Nomega,Nomega-dimethyl-L-arginine (wild-type, pH 7.3, temperature not specified in the publication); 0.0163 s-1 for Nomega,Nomega-dimethyl-L-arginine (mutant L30A, pH 7.3, temperature not specified in the publication); 0.03 s-1 for S-methyl-L-thiocitrulline (mutant E78AA, pH 7.3, temperature not specified in the publication); 0.042 s-1 for S-methyl-L-thiocitrulline (mutant L30A, pH 7.3, temperature not specified in the publication); 0.042 s-1 for S-methyl-L-thiocitrulline (wild-type, pH 7.3, temperature not specified in the publication)
kcat/KM: 0.00012 mM-1 s-1 for Nomega,Nomega-dimethyl-L-arginine (mutant E78A, pH 7.3, temperature not specified in the publication); 0.0115 mM-1 s-1 for Nomega,Nomega-dimethyl-L-arginine (mutant L271G, pH 7.3, temperature not specified in the publication); 0.0116 mM-1 s-1 for Nomega,Nomega-dimethyl-L-arginine (mutant L30A, pH 7.3, temperature not specified in the publication); 0.127 mM-1 s-1 for Nomega,Nomega-dimethyl-L-arginine (wild-type, pH 7.3, temperature not specified in the publication); 1.58 mM-1 s-1 for S-methyl-L-thiocitrulline (mutant E78AA, pH 7.3, temperature not specified in the publication); 6.83 mM-1 s-1 for S-methyl-L-thiocitrulline (mutant L271G, pH 7.3, temperature not specified in the publication); 11.7 mM-1 s-1 for S-methyl-L-thiocitrulline (mutant L30A, pH 7.3, temperature not specified in the publication); 13.55 mM-1 s-1 for S-methyl-L-thiocitrulline (wild-type, pH 7.3, temperature not specified in the publication)
Crystal structure: N5-(1-iminopropyl)-L-ornithine:DDAH-1 complex, to 1.9 A resolution, covalent bond formation between the inhibitors amidino carbon and the active-site Cys274, and solution studies show reversible competitive inhibition, consistent with a reversible covalent mode of DDAH inhibition by alkylamidine inhibitors
Names used: DDAH-1

Rodionov, R.N.; Dayoub, H.; Lynch, C.M.; Wilson, K.M.; Stevens, J.W.; Murry, D.J.; Kimoto, M.; Arning, E.; Bottiglieri, T.; Cooke, J.P.; Baumbach, G.L.; Faraci, F.M.; Lentz, S.R. Overexpression of dimethylarginine dimethylaminohydrolase protects against cerebral vascular effects of hyperhomocysteinemia (2010), Circ. Res., 106, 551-558.
Organisms: Homo sapiens
Application: medicine (hyperhomocysteinemia is induced in human DDAH1 transgenic mice and wild-type littermates using a high methionine/low folate diet. Plasma total homocysteine is elevated approximately 3fold in both wild-type and DDAH1 transgenic mice fed the high methionine/low folate diet compared with the control diet. Plasma asymmetrical dimethylarginine is approximately 40% lower in DDAH1 transgenic mice compared with wild-type mice irrespective of diet. Responses to 10 microM papaverine, a direct smooth muscle dilator, are impaired with the high methionine/low folate diet in wild-type mice but not DDAH1 transgenic mice. DDAH1 transgenic mice also are protected from hypertrophy of cerebral arterioles but not from accelerated carotid artery thrombosis induced by the high methionine/low folate diet)

Breckenridge, R.A.; Kelly, P.; Nandi, M.; Vallance, P.J.; Ohun, T.J.; Leiper, J. A role for dimethylarginine dimethylaminohydrolase 1 (DDAH1) in mammalian development (2010), Int. J. Dev. Biol., 54, 215-220.
Organisms: Mus musculus
Function: physiological function (heterozygous DDAH1 embryos express DDAH1 RNA and protein at approximately 50% of wild-type levels, while circulating plasma asymmetric dimethylarginine levels of heterozygotes are about 20% higher than those of wild-type mice. Homozygous DDAH1 null embryos are generated at low frequency, and do not progress through embryonic development. Mice carrying an inactivated DDAH2 locus have reduced DDAH2 expression at both the RNA and protein levels in all tissues studied. Breeding of these mice indicates that both heterozygous and homozygous inactivation of the DDAH2 locus does not impact on embryonic survival, with wild type, heterozygous and null mice produced in Mendelian ratios)
Expression: DDAH isoforms are expressed in a dynamic,overlapping pattern during embryonic development
Source tissue: heart (DDAH1 RNA is expressed in the left ventricle, cardiac outflow tract and developing vasculature. DDAH2 expression is seen in the developing left ventricle and cardiac outflow tract, and additionally in the peripheral nervous system); limb bud (both DDAH1 and 2 are expressed in the developing limb buds in patterns overlapping areas with high nitric oxide synthase activity)